Peptide Translocating Syndecan (Syndecan)
Organism: Homo sapiens
Source: TCDB, family

Members (2):
1. SDC1, SDC4